RHEA:39167: tetradecanoyl-CoA + malonyl-CoA + H(+) = 3-oxohexadecanoyl-CoA + CO2 + CoA

Participants:
- tetradecanoyl-CoA [myristoyl-CoA(4−)]: CHEBI:57385; formula C35H58N7O17P3S, charge -4; SMILES CCCCCCCCCCCCCC(=O)SCCNC(=O)CCNC(=O)[C@H](O)C(C)(C)COP(=O)([O-])OP(=O)([O-])OC[C@H]1O[C@@H](n2cnc3c(N)ncnc32)[C@H](O)[C@@H]1OP(=O)([O-])[O-]
- malonyl-CoA [malonyl-CoA(5−)]: CHEBI:57384; formula C24H33N7O19P3S, charge -5; SMILES CC(C)(COP(=O)([O-])OP(=O)([O-])OC[C@H]1O[C@@H](n2cnc3c(N)ncnc32)[C@H](O)[C@@H]1OP(=O)([O-])[O-])[C@@H](O)C(=O)NCCC(=O)NCCSC(=O)CC(=O)[O-]
- H(+) [hydron]: CHEBI:15378; formula H, charge 1; SMILES [H+]
- 3-oxohexadecanoyl-CoA [3-oxopalmitoyl-CoA(4−)]: CHEBI:57349; formula C37H60N7O18P3S, charge -4; SMILES CCCCCCCCCCCCCC(=O)CC(=O)SCCNC(=O)CCNC(=O)[C@H](O)C(C)(C)COP(=O)([O-])OP(=O)([O-])OC[C@H]1O[C@@H](n2cnc3c(N)ncnc32)[C@H](O)[C@@H]1OP(=O)([O-])[O-]
- CO2 [carbon dioxide]: CHEBI:16526; formula CO2, charge 0; SMILES O=C=O
- CoA [coenzyme A(4−)]: CHEBI:57287; formula C21H32N7O16P3S, charge -4; SMILES CC(C)(COP(=O)([O-])OP(=O)([O-])OC[C@H]1O[C@@H](n2cnc3c(N)ncnc32)[C@H](O)[C@@H]1OP(=O)([O-])[O-])[C@@H](O)C(=O)NCCC(=O)NCCS
Reaction SMILES (left to right): CCCCCCCCCCCCCC(=O)SCCNC(=O)CCNC(=O)[C@H](O)C(C)(C)COP(=O)([O-])OP(=O)([O-])OC[C@H]1O[C@@H](N2C=NC3=C2N=CN=C3N)[C@H](O)[C@@H]1OP(=O)([O-])[O-].CC(C)(COP(=O)([O-])OP(=O)([O-])OC[C@H]1O[C@@H](N2C=NC3=C2N=CN=C3N)[C@H](O)[C@@H]1OP(=O)([O-])[O-])[C@@H](O)C(=O)NCCC(=O)NCCSC(=O)CC(=O)[O-].[H+]>>CCCCCCCCCCCCCC(=O)CC(=O)SCCNC(=O)CCNC(=O)[C@H](O)C(C)(C)COP(=O)([O-])OP(=O)([O-])OC[C@H]1O[C@@H](N2C=NC3=C2N=CN=C3N)[C@H](O)[C@@H]1OP(=O)([O-])[O-].O=C=O.CC(C)(COP(=O)([O-])OP(=O)([O-])OC[C@H]1O[C@@H](N2C=NC3=C2N=CN=C3N)[C@H](O)[C@@H]1OP(=O)([O-])[O-])[C@@H](O)C(=O)NCCC(=O)NCCS
Status: approved, chemically balanced.
Specific form of: a long-chain fatty acyl-CoA + malonyl-CoA + H(+) = a long-chain 3-oxo-fatty acyl-CoA + CO2 + CoA (RHEA:87635)

Enzymes curated in Swiss-Prot (8 proteins, 6 organisms):
- Homo sapiens (Human): ELOVL6, Very long chain fatty acid elongase 6 (Q9H5J4; physiological direction left-to-right; experimental; PMID:19575253); ELOVL3, Very long chain fatty acid elongase 3 (Q9HB03; physiological direction left-to-right; experimental; PMID:19575253)
- Saccharomyces cerevisiae (strain ATCC 204508 / S288c) (Baker's yeast): ELO1, Fatty acid elongase 1 (P39540; physiological direction left-to-right; experimental; PMID:8702485)
- Danio rerio (Zebrafish) (Brachydanio rerio): elovl6, Very long chain fatty acid elongase 6 (Q6PC64; physiological direction left-to-right; by similarity)
- Gallus gallus (Chicken): ELOVL6, Very long chain fatty acid elongase 6 (Q5ZJR8; physiological direction left-to-right; by similarity)
- Mus musculus (Mouse): Elovl3, Very long chain fatty acid elongase 3 (O35949; physiological direction left-to-right; by similarity); Elovl6, Very long chain fatty acid elongase 6 (Q920L5; physiological direction left-to-right; by similarity)
- Rattus norvegicus (Rat): Elovl6, Very long chain fatty acid elongase 6 (Q920L6; physiological direction left-to-right; by similarity)

Literature: PMID:8702485, PMID:19763486
